TPI1 (Homo sapiens): relations recorded in PathBank
These relations were computed from reaction records, so a cited paper may support only one of the underlying steps.

TPI1 catalyses a step that follows the step catalysed by DERA [PMID 999838, 6434534, 8571957, 16511037, 25229427]; GPD1; TALDO1; TKT [PMID 999838, 6434534, 8419340, 8571957, 9357955, 16511037].
TPI1 catalyses a step that precedes the step catalysed by DERA; GPD1 [PMID 999838, 3943520, 6434534, 7772607, 8571957, 16460752 and 2 more]; TALDO1 [PMID 999838, 11283793]; TKT.